MNXR137498: Elongation-2-for-alpha-meroacid

Reaction: cis-21-C38oyl-ACP + 7 CO2 + 7 NADP(+) + 7 ACP + 7 NAD(+) + 7 H2O = cis-21-tetracosanoyl-ACP + 7 NADH + 7 Malonyl-acyl-carrierprotein- + 7 NADPH
Not balanced or not checked.
Compounds:
- cis-21-C38oyl-ACP (MNXM10981; seedM:cpd16925)
- CO2 (MNXM13; chebi:16526), CO2, charge 0, SMILES O=C=O
- NADP(+) (MNXM5; chebi:58349), C21H25N7O17P3, charge -3, SMILES NC(=O)C1=CC=C[N+]([C@@H]2O[C@H](COP(=O)([O-])OP(=O)([O-])OC[C@H]3O[C@@H](N4C=NC5=C4N=CN=C5N)[C@H](OP(=O)([O-])[O-])[C@@H]3O)[C@@H](O)[C@H]2O)=C1
- ACP (MNXM740696; seedM:cpd11493)
- NAD(+) (MNXM8; chebi:57540), C21H26N7O14P2, charge -1, SMILES NC(=O)C1=CC=C[N+]([C@@H]2O[C@H](COP(=O)([O-])OP(=O)([O-])OC[C@H]3O[C@@H](N4C=NC5=C4N=CN=C5N)[C@H](O)[C@@H]3O)[C@@H](O)[C@H]2O)=C1
- H2O (WATER; mnx:WATER), H2O, charge 0, SMILES [H]O[H]
- cis-21-tetracosanoyl-ACP (MNXM10984; seedM:cpd16926)
- NADH (MNXM10; chebi:57945), C21H27N7O14P2, charge -2, SMILES NC(=O)C1=CN([C@@H]2O[C@H](COP(=O)([O-])OP(=O)([O-])OC[C@H]3O[C@@H](N4C=NC5=C4N=CN=C5N)[C@H](O)[C@@H]3O)[C@@H](O)[C@H]2O)C=CC1
- Malonyl-acyl-carrierprotein- (MNXM731940; seedM:cpd11492)
- NADPH (MNXM738702; chebi:57783), C21H26N7O17P3, charge -4, SMILES NC(=O)C1=CN([C@@H]2O[C@H](COP(=O)([O-])OP(=O)([O-])OC[C@H]3O[C@@H](N4C=NC5=C4N=CN=C5N)[C@H](OP(=O)([O-])[O-])[C@@H]3O)[C@@H](O)[C@H]2O)C=CC1

The same reaction in each source database:
- ModelSEED rxn13455 (Elongation-2-for-alpha-meroacid; EL2AMER): 7 NADH + 7 NADPH + 14 H+ + 7 Malonyl-acyl-carrierprotein- + cis-21-tetracosanoyl-ACP = 7 H2O + 7 NAD + 7 NADP + 7 CO2 + 7 ACP + cis-21-C38oyl-ACP
